Organism: Saccharolobus solfataricus (strain ATCC 35092 / DSM 1617 / JCM 11322 / P2) (Sulfolobus solfataricus)

Sub-pathway: L-threonine from L-aspartate
Step 4 of 5: Homoserine kinase, gene thrB (SSO2367), UniProt Q97W70, EC 2.7.1.39
  L-homoserine + ATP = O-phospho-L-homoserine + ADP + H(+) [RHEA:13985]
  Location: Cytoplasm
  Evidence for the pathway: by sequence model

Pathway: L-threonine biosynthesis (amino-acid biosynthesis) in Saccharolobus solfataricus (strain ATCC 35092 / DSM 1617 / JCM 11322 / P2) (Sulfolobus solfataricus).
